Curated chemical-gene interactions, Comparative Toxicogenomics Database
Organism: organism not stated

The compound results in decreased activity of protein:
- CES1 (PMID 21049984)
- MGLL (PMID 20416378)

Interactions in context:
- [the compound results in decreased activity of CES1 protein] which results in decreased hydrolysis of Dinoprost (PMID 21049984)
- [the compound results in decreased activity of CES1 protein] which results in decreased hydrolysis of glyceryl 2-arachidonate (PMID 21049984)
- [the compound results in decreased activity of CES1 protein] which results in decreased hydrolysis of prostaglandin E2 glyceryl ester (PMID 21049984)

Compound: JZL 184 (MeSH C534333)
